A KEGG ortholog group

Functional classification:
KEGG Orthology (KO) > Brite Hierarchies > RNA family > Non-coding RNAs
Non-coding RNAs > Other prokaryotic RNA > Basic functional RNA

The ortholog described above: transfer-messenger RNA
KEGG ortholog K15035
Symbol: ssrA

Genes in model organisms:
Escherichia coli K-12 MG1655: ssrA
Bacillus subtilis subsp. subtilis 168: ssrA
Mycobacterium tuberculosis H37Rv: ssr
Pseudomonas aeruginosa PAO1: ssrA

References:
Chadani Y et al. Escherichia coli YaeJ protein mediates a novel ribosome-rescue pathway distinct from SsrA- and ArfA-mediated pathways. Mol Microbiol 80:772-85 (2011) doi:10.1111/j.1365-2958.2011.07607.x
Kapoor S et al. Functional significance of an evolutionarily conserved alanine (GCA) resume codon in tmRNA in Escherichia coli. J Bacteriol 193:3569-76 (2011) doi:10.1128/JB.01446-10
